A pathway in Escherichia coli.

Interactions:
- NAD + Water is converted to Niacinamide + (Adenosine diphosphate ribose, Hydrogen Ion) (catalysed by NAD nucleosidase)
- NAD + Water is converted to Nicotinamide ribotide + (Hydrogen Ion, Adenosine monophosphate) (catalysed by nudC)
- Nicotinamide ribotide + Water is converted to Niacinamide + (D-Ribose 5-phosphate, Hydrogen Ion) (catalysed by NMN nucleosidase)
- Nicotinamide ribotide + Water is converted to Nicotinic acid mononucleotide + (Ammonia, Hydrogen Ion) (catalysed by pncC)
- Niacinamide + Water is converted to Nicotinic acid + (Ammonia, Hydrogen Ion) (catalysed by pncA)
- Nicotinic acid + (Phosphoribosyl pyrophosphate, Hydrogen Ion) is converted to Nicotinic acid mononucleotide + Pyrophosphate (catalysed by pncB)
- Nicotinic acid mononucleotide + (Hydrogen Ion, Adenosine triphosphate) is converted to Nicotinic acid adenine dinucleotide + Pyrophosphate (catalysed by nadD)
- Nicotinic acid adenine dinucleotide + (Water, L-Glutamine, Adenosine triphosphate) is converted to NAD + (Hydrogen Ion, Adenosine monophosphate, L-Glutamic acid, Pyrophosphate) (catalysed by nadE)

Genes and proteins (6): nadE, pncA, pncB, nudC, pncC, nadD

Metabolites: Niacinamide (HMDB0001406), Adenosine diphosphate ribose (HMDB0001178), Nicotinic acid (HMDB0001488), Nicotinamide ribotide (HMDB0000229), D-Ribose 5-phosphate (HMDB0001548), NAD (HMDB0000902), Nicotinic acid mononucleotide (HMDB0001132), Nicotinic acid adenine dinucleotide (HMDB0001179), Hydrogen Ion (HMDB0059597), Adenosine monophosphate (HMDB0000045), Ammonia (HMDB0000051), Water (HMDB0002111), L-Glutamine (HMDB0000641), L-Glutamic acid (HMDB0000148), Adenosine triphosphate (HMDB0000538), Pyrophosphate (HMDB0000250), Phosphoribosyl pyrophosphate (HMDB0000280)

Pathway name: NAD salvage pathway I
Escherichia coli pathway, WikiPathways WP2486
Classified as: pyridine nucleotide biosynthetic pathway; nicotinamide adenine dinucleotide biosynthetic pathway; purine salvage pathway

Even though NAD molecules are not consumed during oxidation reactions, they have a relatively short half-life. For example, in E. coli the NAD+ half-life is 90 minutes. Once enzymatically degraded, the pyrimidine moiety of the molecule can be recouped via the NAD salvage cycles. This pathway is used for two purposes: it recycles the internally degraded NAD products nicotinamide D-ribonucleotide (also known as nicotinamide mononucleotide, or NMN) and nicotinamide, and it is used for the assimilation of exogenous NAD+.

Since the NAD+ molecule is highly polar, it has to be hydrolyzed before it can be transported across the cytoplasmic membrane for final uptake. It does seem to be able to penetrate the external membrane, though, as the enzymes that break it down are found in the periplasm [Park88]. NAD+ is first hydrolyzed by NAD pyrophosphatase into NMN , which can be hydrolyzed further to nicotinamide by NMN nucleosidase. Both enzymes are periplasmic. Both NMN and nicotinamide can be transported across the inner membrane into the cytoplasm. Once there, nicotinamide is converted via nicotinate to nicotinate nucleotide, at which point the pathway merges with the de novo biosynthesis pathway, and continues to NAD via deamido-NAD.

There are several flavors of the salvage pathway found in different organisms, and even within the same organism. The one described above contains 6 reaction steps, and is often referred to as the PNC VI pathway, for Pyridine Nucleotide Cycling. However, there are also a four-step cycle and a five-step cycle, termed PNC IV and V, respectively [Foster79, Foster80]. In the PNC IV cycle, the enzyme NMN amidohydrolase (also called NMN deamidase) converts NMN (which can be transported across the inner membrane in Enterobacteria) directly to nicotinate nucleotide, bypassing the enzymes nicotinamidase (PncA) and nicotine phosphoribosyl transferase (PncB), which are members of the PNC VI cycle. PNC IV is the major intracellular recycling pathway in E. coli [Hillyard81], while PNC VI is the major cycle of Salmonella typhimurium [Foster80].

source: http://biocyc.org/ECOLI/NEW-IMAGE?type=PATHWAY&object=PYRIDNUCSAL-PWY&detail-level=2

References:
- Foster JW et al. (1979) Pyridine nucleotide cycle of Salmonella typhimurium: isolation and characterization of pncA, pncB, and pncC mutants and utilization of exogenous nicotinamide adenine dinucleotide. J Bacteriol. PMID 220211
- Foster JW et al. (1980) Pyridine nucleotide cycle of Salmonella typhimurium: in vivo recycling of nicotinamide adenine dinucleotide. J Bacteriol. PMID 6445894
- Hillyard D et al. (1981) The pyridine nucleotide cycle. Studies in Escherichia coli and the human cell line D98/AH2. J Biol Chem. PMID 7021549
- Park UE et al. (1988) Salmonella typhimurium mutants lacking NAD pyrophosphatase. J Bacteriol. PMID 2841298
- Allibert P et al. (1987) Complementation of nitrogen-regulatory (ntr-like) mutations in Rhodobacter capsulatus by an Escherichia coli gene: cloning and sequencing of the gene and characterization of the gene product. J Bacteriol. PMID 3025172
- Andreoli AJ et al. (1972) The pyridine nucleotide cycle: presence of a nicotinamide mononucleotide-specific glycohydrolase in Escherichia coli. Biochem Biophys Res Commun. PMID 4342726
- Baecker PA et al. (1978) Periplasmic localization of nicotinate phosphoribosyltransferase in Escherichia coli. J Bacteriol. PMID 346557
- Bork P et al. (1994) A P-loop-like motif in a widespread ATP pyrophosphatase domain: implications for the evolution of sequence motifs and enzyme activity. Proteins. PMID 7731953
- Dahmen W et al. (1967) The deamido-diphosphopyridine nucleotide and diphosphopyridine nucleotide pyrophosphorylases of Escherichia coli and yeast. Arch Biochem Biophys. PMID 4291828
- De Lay N et al. (2009) The Crp-activated small noncoding regulatory RNA CyaR (RyeE) links nutritional status to group behavior. J Bacteriol. PMID 18978044
- Galeazzi L et al. (2011) Identification of nicotinamide mononucleotide deamidase of the bacterial pyridine nucleotide cycle reveals a novel broadly conserved amidohydrolase family. J Biol Chem. PMID 21953451
- Gerdes SY et al. (2002) From genetic footprinting to antimicrobial drug targets: examples in cofactor biosynthetic pathways. J Bacteriol. PMID 12142426
- IMSANDE J (1961) Pathway of diphosphopyridine nucleotide biosynthesis in Escherichia coli. J Biol Chem. PMID 13717628
- Isaksson LA et al. (1978) The temperature sensitive mutant 72c. I. Pleiotropic growth behaviour and changed response to some antibiotics and mutations in the transcription or translation apparatus. Mol Gen Genet. PMID 353503
- Jauch R et al. (2005) Structures of Escherichia coli NAD synthetase with substrates and products reveal mechanistic rearrangements. J Biol Chem. PMID 15699042
- Khil PP et al. (2002) Over 1000 genes are involved in the DNA damage response of Escherichia coli. Mol Microbiol. PMID 11967071
- Mehl RA et al. (2000) Identification of the Escherichia coli nicotinic acid mononucleotide adenylyltransferase gene. J Bacteriol. PMID 10894752
- Ozment C et al. (1999) Structural study of Escherichia coli NAD synthetase: overexpression, purification, crystallization, and preliminary crystallographic analysis. J Struct Biol. PMID 10544053
- Pardee AB et al. (1971) Hyperproduction and purification of nicotinamide deamidase, a microconstitutive enzyme of Escherichia coli. J Biol Chem. PMID 4399474